Organism: Homo sapiens
Source: UniProt tissue, tissue

Members (11):
- CLCN3, FGF12, IQSEC3, MFSD5, OPRD1, OR4M1, PAQR9, POU5F1, POU6F1, SCN11A, ULK3

Category: Olfactory bulb